glutamine transaminase K/cysteine conjugate beta-lyase (FI04487p, Dmel\CG6950, UniProt Q9VGH3)

Organism: not recorded

Reactions catalysed:
Se-Methylselenocysteine + Water => methylselenol + Pyruvic acid + Ammonia
Se-Methylselenocysteine + 2-Oxo-4-methylthiobutanoic acid => Methylselenopyruvate + L-Methionine
Selenocystathionine + Water => Selenohomocysteine + Ammonia + Pyruvic acid